Regulon: SO3494 regulon
Organism: Shewanella sp MR-7
Source: RegPrecise 3
Regulator type: Transcription factor
Regulation mode: repressor
Size: 3 genes in 2 operons
Method: comparative genomics reconstruction; positions are relative to the first gene's start codon
Biological process: Multidrug resistance
Regulator family: TetR
Regulator locus tag: Shewmr7_1144
Regulog: SO3494 - Shewanellaceae

Regulated operons:
- SO3494. Sites: TAAATACCGATTGGTAAAAA at -288 (score 6.2); TTTGTACCGATAAGTATTTA at -215 (score 5.2). Genes: SO3494 (Shewmr7_1144): Transcriptional regulator, TetR family.
- mexE-mexF. Sites: TAAATACTTATCGGTACAAA at -166 (score 5.2); TTTTTACCAATCGGTATTTA at -93 (score 6.2). Genes: mexE (Shewmr7_1145): RND multidrug efflux membrane fusion protein MexE; mexF (Shewmr7_1146): Acriflavin resistance protein.
